A biochemical reaction

Equation:
1-Methylxanthine + H2O + Oxygen <=> 1-Methyluric acid + Hydrogen peroxide

Compounds:
* H2O (C00001, H2O)
* Oxygen (C00007, O2)
* Hydrogen peroxide (C00027, H2O2)
* 1-Methylxanthine (C16358, C6H6N4O2)
* 1-Methyluric acid (C16359, C6H6N4O3)

Substrate-product pairs:
* 1-Methylxanthine / 1-Methyluric acid (RC00143)
* Oxygen / Hydrogen peroxide (RC02755)

Pathways:
* Caffeine metabolism (map00232)

The reaction described above: 1-methylxanthine:oxygen oxidoreductase
KEGG reaction R07942

Enzymes:
* xanthine oxidase (EC 1.17.3.2)

Orthologs:
* xanthine dehydrogenase/oxidase (XDH, K00106): human XDH; Arabidopsis XDH1, XDH2
